Curated chemical-gene interactions, Comparative Toxicogenomics Database (part 6 of 22)
Organism: Rattus norvegicus

- Spermine inhibits the reaction [the compound deficiency results in increased expression of FIS1 protein] (PMID 25911325)
- [the compound deficiency co-treated with Blood Glucose deficiency co-treated with Particulate Matter] results in increased expression of FJX1 mRNA (PMID 33729688)
- [the compound deficiency co-treated with Blood Glucose deficiency co-treated with Particulate Matter] results in increased expression of FLNC mRNA (PMID 33729688)
- [the compound deficiency co-treated with Blood Glucose deficiency co-treated with Particulate Matter] results in increased expression of FLRT1 mRNA (PMID 33729688)
- [the compound deficiency co-treated with Blood Glucose deficiency co-treated with Particulate Matter] results in increased expression of FN1 mRNA (PMID 33729688)
- [the compound deficiency co-treated with Blood Glucose deficiency] results in increased expression of FN1 protein (PMID 34355838)
- [the compound deficiency co-treated with Blood Glucose deficiency co-treated with Particulate Matter] results in decreased expression of FNDC1 mRNA (PMID 33729688)
- [the compound deficiency co-treated with Blood Glucose deficiency co-treated with Particulate Matter] results in increased expression of FOSB mRNA (PMID 33729688)
- [the compound deficiency co-treated with Blood Glucose deficiency co-treated with Particulate Matter] results in increased expression of FOSL1 mRNA (PMID 33729688)
- [the compound deficiency co-treated with Blood Glucose deficiency co-treated with Particulate Matter] results in increased expression of FOSL2 mRNA (PMID 33729688)
- [dan-shen root extract co-treated with Andrographis paniculata extract] inhibits the reaction [[the compound deficiency co-treated with Blood Glucose deficiency co-treated with Particulate Matter] results in decreased expression of FOXM1 mRNA] (PMID 33729688)
- [the compound deficiency co-treated with Blood Glucose deficiency co-treated with Particulate Matter] results in decreased expression of FOXM1 mRNA (PMID 33729688)
- [the compound deficiency co-treated with the compound] affects the localization of and results in decreased phosphorylation of FOXO1 protein (PMID 21159781)
- [the compound deficiency co-treated with the compound] affects the localization of and results in decreased phosphorylation of FOXO3 protein (PMID 21159781)
- sanggenone C inhibits the reaction [the compound deficiency results in increased phosphorylation of FOXO3 protein] (PMID 28983604)
- [the compound deficiency co-treated with Blood Glucose deficiency co-treated with Particulate Matter] results in increased expression of FRMD3 mRNA (PMID 33729688)
- 4-chlorobenzyltetrahydroberberine inhibits the reaction [the compound deficiency results in increased expression of FSHB protein] (PMID 23270704)
- acetovanillone inhibits the reaction [the compound deficiency results in increased expression of FSHB protein] (PMID 23270704)
- [the compound deficiency co-treated with Blood Glucose deficiency co-treated with Particulate Matter] results in increased expression of FST mRNA (PMID 33729688)
- [the compound deficiency co-treated with Blood Glucose deficiency co-treated with Particulate Matter] results in increased expression of FSTL3 mRNA (PMID 33729688)
- [[the compound deficiency co-treated with Glucose deficiency] results in increased susceptibility to the compound] results in increased expression of [FTH1 protein binds to FTL protein] (PMID 16135072)
- Acetylcysteine inhibits the reaction [the compound deficiency results in increased expression of G6PD mRNA] (PMID 15225644)
- Glutathione inhibits the reaction [the compound deficiency results in increased expression of G6PD mRNA] (PMID 15225644)
- S-ethyl glutathione inhibits the reaction [the compound deficiency results in increased expression of G6PD mRNA] (PMID 15225644)
- [dan-shen root extract co-treated with Andrographis paniculata extract] inhibits the reaction [[the compound deficiency co-treated with Blood Glucose deficiency co-treated with Particulate Matter] results in decreased expression of GABRB2 mRNA] (PMID 33729688)
- [the compound deficiency co-treated with Blood Glucose deficiency co-treated with Particulate Matter] results in decreased expression of GABRB2 mRNA (PMID 33729688)
- GAD1 protein results in decreased susceptibility to [the compound deficiency co-treated with Glucose deficiency] (PMID 25966616)
- [the compound deficiency co-treated with Blood Glucose deficiency co-treated with Particulate Matter] results in increased expression of GADD45G mRNA (PMID 33729688)
- [the compound deficiency co-treated with Blood Glucose deficiency co-treated with Particulate Matter] results in increased expression of GALNT14 mRNA (PMID 33729688)
- [the compound deficiency co-treated with Blood Glucose deficiency co-treated with Particulate Matter] results in increased expression of GALNT3 mRNA (PMID 33729688)
- [Blood Glucose deficiency co-treated with the compound deficiency] results in increased expression of GAP43 protein (PMID 27693381)
- [the compound deficiency co-treated with Blood Glucose deficiency co-treated with Particulate Matter] results in increased expression of GAR1 mRNA (PMID 33729688)
- [dan-shen root extract co-treated with Andrographis paniculata extract] inhibits the reaction [[the compound deficiency co-treated with Blood Glucose deficiency co-treated with Particulate Matter] results in decreased expression of GBP2 mRNA] (PMID 33729688)
- [the compound deficiency co-treated with Blood Glucose deficiency co-treated with Particulate Matter] results in decreased expression of GBP2 mRNA (PMID 33729688)
- [the compound deficiency co-treated with Blood Glucose deficiency co-treated with Particulate Matter] results in decreased expression of GBP3 mRNA (PMID 33729688)
- [dan-shen root extract co-treated with Andrographis paniculata extract] inhibits the reaction [[the compound deficiency co-treated with Blood Glucose deficiency co-treated with Particulate Matter] results in decreased expression of GBP4 mRNA] (PMID 33729688)
- [the compound deficiency co-treated with Blood Glucose deficiency co-treated with Particulate Matter] results in decreased expression of GBP4 mRNA (PMID 33729688)
- [dan-shen root extract co-treated with Andrographis paniculata extract] inhibits the reaction [[the compound deficiency co-treated with Blood Glucose deficiency co-treated with Particulate Matter] results in decreased expression of GBP5 mRNA] (PMID 33729688)
- [the compound deficiency co-treated with Blood Glucose deficiency co-treated with Particulate Matter] results in decreased expression of GBP5 mRNA (PMID 33729688)
- [the compound deficiency co-treated with Blood Glucose deficiency co-treated with Particulate Matter] results in decreased expression of GBP6 mRNA (PMID 33729688)
- [dan-shen root extract co-treated with Andrographis paniculata extract] inhibits the reaction [[the compound deficiency co-treated with Blood Glucose deficiency co-treated with Particulate Matter] results in decreased expression of GBP7 mRNA] (PMID 33729688)
- [the compound deficiency co-treated with Blood Glucose deficiency co-treated with Particulate Matter] results in decreased expression of GBP7 mRNA (PMID 33729688)
- naringin promotes the reaction [[the compound deficiency co-treated with the compound] results in increased expression of GCLC protein] (PMID 25773745)
- NFE2L2 mutant form inhibits the reaction [[the compound deficiency co-treated with the compound] results in increased expression of GCLC protein] (PMID 25773745)
- [the compound deficiency co-treated with the compound] results in increased expression of GCLC protein (PMID 25773745)
- [the compound deficiency co-treated with Blood Glucose deficiency co-treated with Particulate Matter] results in increased expression of GDF15 mRNA (PMID 33729688)
- [the compound deficiency co-treated with Blood Glucose deficiency co-treated with Particulate Matter] results in increased expression of GDF6 mRNA (PMID 33729688)
- [the compound co-treated with coenzyme Q10] results in decreased expression of GFAP protein (PMID 35212449)
- [the compound deficiency co-treated with Blood Glucose deficiency] results in increased expression of GFAP protein (PMID 25727173)
- Resveratrol inhibits the reaction [[the compound deficiency co-treated with Blood Glucose deficiency] results in increased expression of GFAP protein] (PMID 25727173)
- 4-chlorobenzyltetrahydroberberine inhibits the reaction [the compound deficiency results in decreased expression of GJA1 mRNA] (PMID 23270704)
- 4-chlorobenzyltetrahydroberberine inhibits the reaction [the compound deficiency results in decreased expression of GJA1 protein] (PMID 23270704)
- acetovanillone inhibits the reaction [the compound deficiency results in decreased expression of GJA1 mRNA] (PMID 23270704)
- acetovanillone inhibits the reaction [the compound deficiency results in decreased expression of GJA1 protein] (PMID 23270704)
- ebselen inhibits the reaction [the compound deficiency results in increased expression of GJA1 mRNA] (PMID 12958040)
- ebselen inhibits the reaction [the compound deficiency results in increased expression of GJA1 protein] (PMID 12958040)
- Rotenone inhibits the reaction [the compound deficiency results in increased expression of GJA1 mRNA] (PMID 12958040)
- Rotenone inhibits the reaction [the compound deficiency results in increased expression of GJA1 protein] (PMID 12958040)
- [the compound deficiency co-treated with Blood Glucose deficiency co-treated with Particulate Matter] results in increased expression of GJB2 mRNA (PMID 33729688)
- [the compound deficiency co-treated with Blood Glucose deficiency co-treated with Particulate Matter] results in increased expression of GLIPR1 mRNA (PMID 33729688)
- [the compound deficiency co-treated with Blood Glucose deficiency co-treated with Particulate Matter] results in increased expression of GLRX mRNA (PMID 33729688)
- ginsenoside Rg1 inhibits the reaction [the compound deficiency results in increased expression of GLUD1 protein] (PMID 26593335)
- [SCH 442416 co-treated with the compound deficiency] results in increased expression of GLUL mRNA (PMID 22969972)
- [the compound deficiency co-treated with Blood Glucose deficiency co-treated with Particulate Matter] results in increased expression of GMFG mRNA (PMID 33729688)
- [the compound deficiency co-treated with Blood Glucose deficiency co-treated with Particulate Matter] results in increased expression of GNG12 mRNA (PMID 33729688)
- [the compound deficiency co-treated with Blood Glucose deficiency co-treated with Particulate Matter] results in decreased expression of GPR155 mRNA (PMID 33729688)
- [the compound deficiency co-treated with Blood Glucose deficiency co-treated with Particulate Matter] results in decreased expression of GPR157 mRNA (PMID 33729688)
- [the compound deficiency co-treated with Blood Glucose deficiency co-treated with Particulate Matter] results in increased expression of GPRC5A mRNA (PMID 33729688)
- [the compound deficiency co-treated with Blood Glucose deficiency co-treated with Particulate Matter] results in decreased expression of GPRIN3 mRNA (PMID 33729688)
- [the compound deficiency co-treated with Blood Glucose deficiency co-treated with Particulate Matter] results in increased expression of GPSM3 mRNA (PMID 33729688)
- [the compound deficiency co-treated with Glucose deficiency] results in decreased expression of GPX4 mRNA (PMID 36806343)
- [the compound deficiency co-treated with Glucose deficiency] results in decreased expression of GPX4 protein (PMID 36806343)
- qishen yiqi inhibits the reaction [[the compound deficiency co-treated with Glucose deficiency] results in decreased expression of GPX4 mRNA] (PMID 36806343)
- qishen yiqi inhibits the reaction [[the compound deficiency co-treated with Glucose deficiency] results in decreased expression of GPX4 protein] (PMID 36806343)
- [the compound deficiency co-treated with Blood Glucose deficiency co-treated with Particulate Matter] results in increased expression of GREM1 mRNA (PMID 33729688)
- ifenprodil inhibits the reaction [[the compound deficiency co-treated with Carbon Dioxide] results in increased expression of GRIN2B protein] (PMID 24718106)
- Lovastatin inhibits the reaction [[the compound deficiency co-treated with Carbon Dioxide] results in increased expression of GRIN2B protein] (PMID 24718106)
- [the compound deficiency co-treated with Carbon Dioxide] results in increased expression of GRIN2B protein (PMID 24718106)
- 2-(4-morpholinyl)-8-phenyl-4H-1-benzopyran-4-one inhibits the reaction [the compound deficiency results in increased phosphorylation of GSK3B protein] (PMID 36940862)
- cobaltiprotoporphyrin promotes the reaction [the compound deficiency results in increased phosphorylation of GSK3B protein] (PMID 24658657)
- GSK3B protein inhibits the reaction [MIR135A2 mRNA inhibits the reaction [[the compound deficiency co-treated with Glucose deficiency] results in decreased expression of HMOX1 mRNA]] (PMID 29719095)
- GSK3B protein inhibits the reaction [MIR135A2 mRNA inhibits the reaction [[the compound deficiency co-treated with Glucose deficiency] results in decreased expression of NFE2L2 protein]] (PMID 29719095)
- GSK3B protein inhibits the reaction [MIR135A2 mRNA inhibits the reaction [[the compound deficiency co-treated with Glucose deficiency] results in decreased expression of NQO1 mRNA]] (PMID 29719095)
- [kaempferol co-treated with 2-(4-morpholinyl)-8-phenyl-4H-1-benzopyran-4-one] inhibits the reaction [the compound deficiency results in increased phosphorylation of GSK3B protein] (PMID 36940862)
- kaempferol inhibits the reaction [the compound deficiency results in increased expression of GSK3B mRNA] (PMID 36940862)
- kaempferol inhibits the reaction [the compound deficiency results in increased phosphorylation of GSK3B protein] (PMID 36940862)
- MIR135A2 mRNA inhibits the reaction [[the compound deficiency co-treated with Glucose deficiency] results in increased expression of GSK3B mRNA] (PMID 29719095)
- MIR135A2 mRNA inhibits the reaction [[the compound deficiency co-treated with Glucose deficiency] results in increased expression of GSK3B protein] (PMID 29719095)
- MK 2206 promotes the reaction [PHLDA3 protein promotes the reaction [[the compound deficiency co-treated with the compound] results in decreased phosphorylation of GSK3B protein]] (PMID 34351043)
- [the compound deficiency co-treated with Blood Glucose deficiency] results in decreased phosphorylation of GSK3B protein (PMID 24058562)
- [[the compound deficiency co-treated with Blood Glucose deficiency] results in increased susceptibility to SB 239063] which results in increased phosphorylation of GSK3B protein (PMID 26116440)
- [the compound deficiency co-treated with Glucose deficiency] results in increased expression of GSK3B mRNA (PMID 29719095)
- [the compound deficiency co-treated with Glucose deficiency] results in increased expression of GSK3B protein (PMID 29719095)
- [the compound deficiency co-treated with the compound] results in decreased phosphorylation of GSK3B protein (PMID 34351043)
- PHLDA3 protein promotes the reaction [[the compound deficiency co-treated with the compound] results in decreased phosphorylation of GSK3B protein] (PMID 34351043)
- sodium bisulfide inhibits the reaction [[the compound deficiency co-treated with Blood Glucose deficiency] results in decreased phosphorylation of GSK3B protein] (PMID 24058562)
- tin protoporphyrin IX inhibits the reaction [cobaltiprotoporphyrin promotes the reaction [the compound deficiency results in increased phosphorylation of GSK3B protein]] (PMID 24658657)
- [the compound deficiency co-treated with Blood Glucose deficiency co-treated with Particulate Matter] results in decreased expression of GVIN1 mRNA (PMID 33729688)
- [the compound deficiency co-treated with Blood Glucose deficiency co-treated with Particulate Matter] results in increased expression of HAMP mRNA (PMID 33729688)
- [the compound deficiency co-treated with Blood Glucose deficiency co-treated with Particulate Matter] results in increased expression of HAS1 mRNA (PMID 33729688)
- [the compound deficiency co-treated with Blood Glucose deficiency co-treated with Particulate Matter] results in increased expression of HAVCR2 mRNA (PMID 33729688)
- [the compound deficiency co-treated with Blood Glucose deficiency co-treated with Particulate Matter] results in increased expression of HBEGF mRNA (PMID 33729688)
- [the compound deficiency co-treated with Blood Glucose deficiency co-treated with Particulate Matter] results in increased expression of HCAR2 mRNA (PMID 33729688)
- [the compound deficiency co-treated with Blood Glucose deficiency co-treated with Particulate Matter] results in decreased expression of HCN2 mRNA (PMID 33729688)
- [the compound deficiency co-treated with Blood Glucose deficiency co-treated with Particulate Matter] results in increased expression of HCRTR1 mRNA (PMID 33729688)
- Valproic Acid inhibits the reaction [the compound deficiency results in increased expression of HDAC1 protein] (PMID 22711276)
- Vorinostat inhibits the reaction [the compound deficiency results in increased expression of HDAC1 protein] (PMID 22711276)
- [the compound deficiency co-treated with Blood Glucose deficiency co-treated with Particulate Matter] results in increased expression of HELLS mRNA (PMID 33729688)
- [the compound deficiency co-treated with Blood Glucose deficiency co-treated with Particulate Matter] results in decreased expression of HELZ2 mRNA (PMID 33729688)
- [dan-shen root extract co-treated with Andrographis paniculata extract] inhibits the reaction [[the compound deficiency co-treated with Blood Glucose deficiency co-treated with Particulate Matter] results in decreased expression of HERC6 mRNA] (PMID 33729688)
- [the compound deficiency co-treated with Blood Glucose deficiency co-treated with Particulate Matter] results in decreased expression of HERC6 mRNA (PMID 33729688)
- N-(N-(3,5-difluorophenacetyl)alanyl)phenylglycine tert-butyl ester inhibits the reaction [the compound deficiency results in increased expression of HES1 mRNA] (PMID 24223152)
- [the compound deficiency co-treated with Blood Glucose deficiency co-treated with Particulate Matter] results in increased expression of HES2 mRNA (PMID 33729688)
- 1-Methyl-4-phenylpyridinium inhibits the reaction [the compound deficiency results in increased expression of and results in increased activity of HIF1A protein] (PMID 10961998)
- Apigenin inhibits the reaction [the compound deficiency results in increased expression of HIF1A protein] (PMID 31930969)
- [Glucose deficiency co-treated with the compound deficiency] results in increased expression of HIF1A protein (PMID 21293012)
- [[Glucose deficiency co-treated with the compound deficiency] results in increased expression of HIF1A protein] which results in increased expression of SLC8A1 mRNA (PMID 21293012)
- HIF1A protein inhibits the reaction [Apigenin inhibits the reaction [the compound deficiency results in decreased expression of KCNA5 protein]] (PMID 31930969)
- HIF1A protein promotes the reaction [the compound deficiency results in increased expression of SLC8A1 protein] (PMID 21293012)
- HIF1A protein promotes the reaction [the compound deficiency results in increased expression of TUFT1 mRNA] (PMID 20658530)
- norwogonin inhibits the reaction [the compound deficiency results in increased expression of HIF1A mRNA] (PMID 33413359)
- norwogonin inhibits the reaction [the compound deficiency results in increased expression of HIF1A protein] (PMID 33413359)
- [the compound deficiency co-treated with Glucose deficiency co-treated with the compound] results in increased expression of HIF1A mRNA (PMID 23421680)
- [the compound deficiency co-treated with Glucose deficiency co-treated with the compound] results in increased expression of HIF1A protein (PMID 23421680)
- the compound deficiency results in increased expression of and results in increased activity of HIF1A protein (PMID 10961998, 19278353)
- Resveratrol inhibits the reaction [[the compound deficiency co-treated with Glucose deficiency co-treated with the compound] results in increased expression of HIF1A mRNA] (PMID 23421680)
- Resveratrol inhibits the reaction [[the compound deficiency co-treated with Glucose deficiency co-treated with the compound] results in increased expression of HIF1A protein] (PMID 23421680)
- Resveratrol inhibits the reaction [the compound deficiency results in increased expression of HIF1A mRNA] (PMID 21914476)
- Rotenone inhibits the reaction [the compound deficiency results in increased expression of and results in increased activity of HIF1A protein] (PMID 10961998)
- Rutin inhibits the reaction [the compound deficiency results in increased expression of HIF1A mRNA] (PMID 33413359)
- Rutin inhibits the reaction [the compound deficiency results in increased expression of HIF1A protein] (PMID 33413359)
- Tea inhibits the reaction [the compound deficiency results in increased expression of HIF1A protein] (PMID 29139225)
- Vitamin K 3 inhibits the reaction [the compound deficiency results in increased expression of HIF1A protein] (PMID 12595275)
- [Xanthine co-treated with XDH protein] inhibits the reaction [the compound deficiency results in increased expression of HIF1A protein] (PMID 12595275)
- [the compound deficiency co-treated with Blood Glucose deficiency co-treated with Particulate Matter] results in increased expression of HILPDA mRNA (PMID 33729688)
- [the compound deficiency co-treated with Blood Glucose deficiency co-treated with Particulate Matter] results in decreased expression of HJV mRNA (PMID 33729688)
- 5,10,15,20-tetrakis(4-sulfonatophenyl)porphyrinato iron(III) chloride inhibits the reaction [[the compound deficiency co-treated with Blood Glucose deficiency] results in increased expression of HMGB1 protein] (PMID 21113057)
- manganese(III)-tetrakis(4-benzoic acid)porphyrin inhibits the reaction [[the compound deficiency co-treated with Blood Glucose deficiency] results in increased expression of HMGB1 protein] (PMID 21113057)
- [the compound deficiency co-treated with Blood Glucose deficiency] results in increased expression of HMGB1 protein (PMID 21113057)
- saxagliptin inhibits the reaction [the compound deficiency results in increased expression of HMGB1 mRNA] (PMID 31629700)
- saxagliptin inhibits the reaction [the compound deficiency results in increased expression of HMGB1 protein] (PMID 31629700)
- [dan-shen root extract co-treated with Andrographis paniculata extract] inhibits the reaction [[the compound deficiency co-treated with Blood Glucose deficiency co-treated with Particulate Matter] results in decreased expression of HMMR mRNA] (PMID 33729688)
- [the compound deficiency co-treated with Blood Glucose deficiency co-treated with Particulate Matter] results in decreased expression of HMMR mRNA (PMID 33729688)
- [Antagomirs results in decreased expression of MIR30C1 mRNA] inhibits the reaction [[[the compound deficiency co-treated with Blood Glucose deficiency] co-treated with [the compound co-treated with Blood Glucose]] results in increased expression of HMOX1 protein] (PMID 34217758)
- [Antagomirs results in decreased expression of MIR30C1 mRNA] inhibits the reaction [[the compound deficiency co-treated with the compound] results in increased expression of HMOX1 protein] (PMID 34217758)
- [Blood Glucose deficiency co-treated with the compound deficiency] results in increased expression of HMOX1 mRNA (PMID 25322861)
- [Blood Glucose deficiency co-treated with the compound deficiency] results in increased expression of HMOX1 protein (PMID 25322861)
- cobaltiprotoporphyrin promotes the reaction [the compound deficiency results in increased expression of HMOX1 protein] (PMID 24658657)
- cobaltous chloride inhibits the reaction [the compound deficiency results in increased expression of HMOX1 mRNA] (PMID 19278353)
- cobaltous chloride promotes the reaction [the compound deficiency results in increased expression of HMOX1 protein] (PMID 18635243, 19278353)
- diosmetin promotes the reaction [[the compound deficiency co-treated with Blood Glucose deficiency] results in increased expression of HMOX1 protein] (PMID 35191607)
- diosmetin promotes the reaction [[the compound deficiency co-treated with Glucose deficiency] results in increased expression of HMOX1 mRNA] (PMID 35191607)
- diosmetin promotes the reaction [[the compound deficiency co-treated with Glucose deficiency] results in increased expression of HMOX1 protein] (PMID 35191607)
- Ethanol inhibits the reaction [[[the compound deficiency co-treated with Blood Glucose deficiency] co-treated with [the compound co-treated with Blood Glucose]] results in increased expression of HMOX1 mRNA] (PMID 26747958)
- Ethanol inhibits the reaction [[[the compound deficiency co-treated with Blood Glucose deficiency] co-treated with [the compound co-treated with Blood Glucose]] results in increased expression of HMOX1 protein] (PMID 26747958)
- Hemin promotes the reaction [[[the compound deficiency co-treated with Blood Glucose deficiency] co-treated with [the compound co-treated with Blood Glucose]] results in increased expression of HMOX1 mRNA] (PMID 26747958)
- Hemin promotes the reaction [[[the compound deficiency co-treated with Blood Glucose deficiency] co-treated with [the compound co-treated with Blood Glucose]] results in increased expression of HMOX1 protein] (PMID 26747958)
- MIR135A2 mRNA inhibits the reaction [[the compound deficiency co-treated with Glucose deficiency] results in decreased expression of HMOX1 mRNA] (PMID 29719095)
- MIR30C1 mRNA promotes the reaction [[[the compound deficiency co-treated with Blood Glucose deficiency] co-treated with [the compound co-treated with Blood Glucose]] results in increased expression of HMOX1 protein] (PMID 34217758)
- MIR30C1 mRNA promotes the reaction [[the compound deficiency co-treated with the compound] results in increased expression of HMOX1 protein] (PMID 34217758)
- naringin promotes the reaction [[the compound deficiency co-treated with the compound] results in increased expression of HMOX1 protein] (PMID 25773745)
- NFE2L2 mutant form inhibits the reaction [[the compound deficiency co-treated with the compound] results in increased expression of HMOX1 protein] (PMID 25773745)
- [[[[the compound deficiency co-treated with Blood Glucose deficiency] co-treated with [the compound co-treated with Blood Glucose]] co-treated with Ethanol] co-treated with zinc protoporphyrin] results in increased expression of HMOX1 mRNA (PMID 26747958)
- [[[the compound deficiency co-treated with Blood Glucose deficiency] co-treated with [the compound co-treated with Blood Glucose]] co-treated with zinc protoporphyrin] results in increased expression of HMOX1 mRNA (PMID 26747958)
- [[the compound deficiency co-treated with Blood Glucose deficiency] co-treated with [the compound co-treated with Blood Glucose]] results in increased expression of HMOX1 mRNA (PMID 26747958)
- [[the compound deficiency co-treated with Blood Glucose deficiency] co-treated with [the compound co-treated with Blood Glucose]] results in increased expression of HMOX1 protein (PMID 26747958, 34217758, 34351043)
- [the compound deficiency co-treated with Blood Glucose deficiency co-treated with Particulate Matter] results in increased expression of HMOX1 mRNA (PMID 33729688)
- [the compound deficiency co-treated with Blood Glucose deficiency] results in increased expression of HMOX1 protein (PMID 35191607)
- [the compound deficiency co-treated with Glucose deficiency] results in decreased expression of HMOX1 mRNA (PMID 29719095)
- [the compound deficiency co-treated with Glucose deficiency] results in increased expression of HMOX1 mRNA (PMID 35191607)
- [the compound deficiency co-treated with Glucose deficiency] results in increased expression of HMOX1 protein (PMID 35191607)
- [the compound deficiency co-treated with the compound] results in increased expression of HMOX1 protein (PMID 25773745, 34217758, 34351043)
- the compound deficiency results in increased expression of and results in increased activity of HMOX1 protein (PMID 18331222)
- PHLDA3 protein inhibits the reaction [[[the compound deficiency co-treated with Blood Glucose deficiency] co-treated with [the compound co-treated with Blood Glucose]] results in increased expression of HMOX1 protein] (PMID 34351043)
- PHLDA3 protein inhibits the reaction [[the compound deficiency co-treated with the compound] results in increased expression of HMOX1 protein] (PMID 34351043)
- saxagliptin promotes the reaction [the compound deficiency results in increased expression of HMOX1 mRNA] (PMID 31629700)
- saxagliptin promotes the reaction [the compound deficiency results in increased expression of HMOX1 protein] (PMID 31629700)
- Tea inhibits the reaction [the compound deficiency results in decreased expression of HMOX1 protein] (PMID 29139225)
- zinc protoporphyrin inhibits the reaction [[[the compound deficiency co-treated with Blood Glucose deficiency] co-treated with [the compound co-treated with Blood Glucose]] results in increased expression of HMOX1 protein] (PMID 26747958)
- [the compound deficiency co-treated with Blood Glucose deficiency co-treated with Particulate Matter] results in increased expression of HNRNPAB mRNA (PMID 33729688)

Compound: Oxygen (MeSH D010100)
